Organism: Mus musculus

Ligands in cell-cell communication lists:
Ifnl2 (Interferon lambda-2): listed by CellChatDB v2; IFN-lII signalling; secreted signaling; PMID 28293236
Ifnl3 (Interferon lambda-3): listed by CellChatDB v2; IFN-lII signalling; secreted signaling; PMID 28293236

Receptor: Ifnlr1+Il10rb